microRNA 375
KEGG ortholog K16976
Symbol: MIR375

[Pathways]
  MicroRNAs in cancer (map05206)

[Functional classification]
  KEGG Orthology (KO) > Brite Hierarchies > RNA family > Non-coding RNAs
  Non-coding RNAs > Other eukaryotic RNA > Micro RNA

[Genes in model organisms]
  Homo sapiens (human): MIR375
  Mus musculus (house mouse): Mir375

[References]
  Baroukh NN and Van Obberghen E. Function of microRNA-375 and microRNA-124a in pancreas and brain. FEBS J 276:6509-21 (2009) doi:10.1111/j.1742-4658.2009.07353.x
